Relations of Homo sapiens COPS4 in Comparative Toxicogenomics Database, through Pathway Commons
This database curates links between chemicals and genes. Its gene-to-gene pairs are inferred by rule, often only because both genes are linked to the same chemical, so the cited papers may not show a direct effect.

COPS4 has its expression controlled by FGF2 [PMID 37664457].
COPS4 has its state changed by AQP7 [PMID 11972053, 32406909]; AQP9 [PMID 11972053, 19341753, 32406909]; AS3MT [PMID 28537708, 32406909]; CTSL [PMID 23968587, 32406909]; GSTO1 [PMID 16930657, 32406909]; PNP [PMID 12928150, 19248796, 32406909]; SLCO1B1 [PMID 16479312, 32406909].
COPS4 is affected by 2-methylcholine [PMID 21179406]; Bisphenol B [PMID 34186270]; acrolein [PMID 32699268]; all-trans-retinoic acid [PMID 33167477]; alpha-pinene [PMID 32699268]; arsenite(3-) [PMID 32406909]; benzatropine [PMID 34122009]; benzo[a]pyrene [PMID 27901495]; bisphenol A [PMID 34186270, 37567409]; bisphenol F [PMID 34186270]; cadmium atom [PMID 23369406]; copper(II) sulfate [PMID 19549813]; dicrotophos [PMID 28302478]; doxorubicin [PMID 29803840]; haloperidol [PMID 34122009]; hydralazine [PMID 17183730]; ivermectin [PMID 32959892]; ozone [PMID 32699268, 35430440]; quercetin [PMID 21632981]; sodium arsenite [PMID 17879257, 29361514]; thapsigargin [PMID 21692457]; valproic acid [PMID 17183730]; volatile organic compound [PMID 32699268].
COPS4 is in a complex with G3BP1.